Caption: Model of the proposed association between mPGES-1 and MAPKs in jurkat cells. MAPK, mitogen-activated protein kinase; ERK1/2, extracellular signal regulated kinase; JNK, c-Jun N-terminal kinase; EGR-1, early growth response protein-1; PGE2, prostaglandin E2; PGH2, prostaglandin H2.
Paper: Regulation of mPGES-1 composition and cell growth via the MAPK signaling pathway in jurkat cells. Yi-Qing Li, et al. Exp Ther Med. 2018 Oct;16(4):3211-3219. PMC6125822, F9
Pathway figure: mPGES-1 and MAPKs in jurkat cells
